Pathway figure: Mangifera indica (Mango): A Promising Medicinal Plant for Breast Cancer Therapy and Understanding Its Potential Mechanisms of Action
Paper: Mangifera indica (Mango): A Promising Medicinal Plant for Breast Cancer Therapy and Understanding Its Potential Mechanisms of Action. Kah Min Yap, et al. Breast Cancer (Dove Med Press). 2021;13:471-503. PMC8448164, F7
Automatic matches of the figure's words to Homo sapiens gene names (unchecked): MTOR, TSC2, TSC1

Caption: Activation of AMPK signalling pathway by M. indica extracts and phytochemicals.
